Regulon: FadR regulon
Organism: Salmonella typhimurium LT2
Source: RegPrecise 3
Regulator type: Transcription factor
Regulation mode: activator (repressor)
Size: 14 genes in 12 operons
Method: comparative genomics reconstruction; positions are relative to the first gene's start codon
Biological process: Fatty acid degradation
Effector: Palmitoyl-CoA; Oleoyl-CoA
Regulator family: GntR/Others
Regulator locus tag: STM1805
Regulog: FadR - Enterobacteriales

Regulated operons:
Operon yebV
  Site: AACTGGTCGTACCACAA at -40 (score 4.3)
  yebV (STM1851): hypothetical protein
Operon fadL
  Sites: AGCTGGTCAGACCTATA at -119 (score 4.2); CACTGGTCTGATTTCTA at -95 (score 4.4)
  fadL (STM2391): Long-chain fatty acid transport protein
Operon fadE
  Site: AAGTGGTCAGACCTCCT at -39 (score 4.5)
  fadE (STM0309): Acyl-CoA dehydrogenase, short-chain specific (EC 1.3.99.2)
Operon fadH
  Site: AACTCATCCGACCACAT at -46 (score 4.9)
  fadH (STM3219): 2,4-dienoyl-CoA reductase [NADPH] (EC 1.3.1.34)
Operon fadI-fadJ
  Site: ATCAGGTCAGACCACTA at -42 (score 4.8)
  fadI (STM2389): FadI component of anaerobic fatty acid oxidation complex
  fadJ (STM2388): FadJ component of anaerobic fatty acid oxidation complex
Operon fadB-fadA
  Site: ATCTGGTACGACCAGAT at -42 (score 5.1)
  fadB (STM3983): fatty oxidation complex, alpha subunit FadB
  fadA (STM3982): fatty oxidation complex, beta subunit FadA
Operon iclR
  Site: CACTCATCCGATCAGTT at -85 (score 4.6)
  iclR (STM4187): Acetate operon transcriptional repressor, IclR family
Operon fabA
  Site: AACTGATCGGACTTGTT at -74 (score 4.5)
  fabA (STM1067): 3-hydroxydecanoyl-[acyl-carrier-protein] dehydratase (EC 4.2.1.60)
Operon fadD
  Site: AACTGGTACGCTGAGTT at -89 (score 4.7)
  fadD (STM1818): Long-chain-fatty-acid--CoA ligase (EC 6.2.1.3)
Operon fadM
  Site: TAGAGGTCATACCAGTT at -70 (score 3.9)
  fadM (STM0454): Long-chain acyl-CoA thioesterase FadM (EC=3.1.2.-)
Operon fadR
  Site: GTCTGGTATGATGAGTG at -51 (score 3.8)
  fadR (STM1805): Transcriptional regulator for fatty acid degradation FadR, GntR family
Operon fabB
  Site: GGCTGATCGGACTTGTT at -84 (score 3.3)
  fabB (STM2378): 3-oxoacyl-(acyl carrier protein) synthase
